Compound: Lariciresinol
KEGG compound C10646
Also called: (+)-Lariciresinol

Properties:
Formula: C20H24O6
Exact mass: 360.1573
Mol weight: 360.40

Reactions:
Lariciresinol + NADP+ <=> (+)-Pinoresinol + NADPH + H+ (R10225, EC 1.23.1.1)
Secoisolariciresinol + NADP+ <=> Lariciresinol + NADPH + H+ (R10226, EC 1.23.1.2)

Pathways:
Biosynthesis of various plant secondary metabolites (map00999)
Metabolic pathways (map01100)
Biosynthesis of secondary metabolites (map01110)

Modules:
Podophyllotoxin biosynthesis, coniferyl alcohol => podophyllotoxin (M00902)

Classification:
Phytochemical compounds > Phenylpropanoids > Lignans > Lignans
Dietary phytochemicals [br08012.html] > Other phytochemicals

Comment:
(-)-Lariciresinol

Cross-references:
CAS: 27003-73-2
PubChem: 12829
ChEBI: 67246
KNApSAcK: C00000602
PDB-CCD: GFU[PDBj]
NIKKAJI: J17.258H
